An enzyme

Reaction:
* O-ureido-L-serine = O-ureido-D-serine

Reactions in KEGG:
* O-Ureido-L-serine <=> O-Ureido-D-serine (R10488)

Substrates:
* O-ureido-L-serine

Products:
* O-ureido-D-serine

Pathways:
* Biosynthesis of various antibiotics (map00998)
* Metabolic pathways (map01100)
* Biosynthesis of secondary metabolites (map01110)

This enzyme is O-ureido-serine racemase.
EC 5.1.1.19
Class: Isomerases > Racemases and epimerases > Acting on amino acids and derivatives
Systematic name: (2S)-2-amino-3-[(carbamoylamino)oxy]propanoate 2-epimerase
Also called: dcsC (gene name)

Comment:
* The enzyme employs a two-base mechanism, with a thiolate-thiol pair in the active site. It participates in the biosynthetic pathway of D-cycloserine, an antibiotic substance produced by several Streptomyces species.

Orthologs:
* O-ureido-serine racemase (dcsC, K19724)

History:
* EC 5.1.1.19 created 2013

References:
* Kumagai T et al. Molecular cloning and heterologous expression of a biosynthetic gene cluster for the antitubercular agent D-cycloserine produced by Streptomyces lavendulae. Antimicrob Agents Chemother 54:1132-9 (2010) PMID:20086163
* Dietrich D et al. Characterization of DcsC, a PLP-independent racemase involved in the biosynthesis of D-cycloserine. Org Biomol Chem 10:2248-54 (2012) PMID:22307920
